Regulation of non-motile cilium assembly enabled by appa and appb Drer
Organism: Danio rerio
Type: Gene Ontology causal activity model

Activities:
1. activity of appa [genetic interaction: PMID 34580355]
   is causally upstream of or within regulation of non-motile cilium assembly [genetic interaction: PMID 34580355]

2. activity of appb [genetic interaction: PMID 34580355]
   is causally upstream of or within regulation of non-motile cilium assembly [genetic interaction: PMID 34580355]

Gene products: appa, appb